Pathway: D-glycero-D-manno-heptose 7-phosphate biosynthesis
Organism: Clostridium acetobutylicum (strain ATCC 824 / DSM 792 / JCM 1419 / IAM 19013 / LMG 5710 / NBRC 13948 / NRRL B-527 / VKM B-1787 / 2291 / W)

Class: Carbohydrate biosynthesis

Sub-pathway: D-glycero-alpha-D-manno-heptose 7-phosphate and D-glycero-beta-D-manno-heptose 7-phosphate from sedoheptulose 7-phosphate
Step 1 of 1: Phosphoheptose isomerase, gene gmhA (CA_C3054), UniProt Q97EQ4, EC 5.3.1.28
  2 D-sedoheptulose 7-phosphate = D-glycero-alpha-D-manno-heptose 7-phosphate + D-glycero-beta-D-manno-heptose 7-phosphate [RHEA:27489]
  Cofactors: Zn(2+)
  Location: Cytoplasm
  Function: Catalyzes the isomerization of sedoheptulose 7-phosphate in D-glycero-D-manno-heptose 7-phosphate.
  Evidence for the pathway: by sequence model
